ABLIM1: pathway-derived functional interactions
Reactome functional interaction network. Organism: Homo sapiens.

- ABLIM1 is acted on by [expression control] STAT3.
- ABLIM1 is functionally linked, without direction, to [same complex, shared input] DCC, DOCK1, FYN, NCK1, NTN1, PTK2, RAC1, SRC, TRIO.